Reaction: H(+) + 12-Oxo-20-carboxy-leukotriene B4 + NADPH = 12-oxo-10,11-dihydro-20-COOH-LTB4 + NADP(+)
Mass and charge balanced.
Compounds:
- H(+) (MNXM1; mnx:PROTON), H, charge 1, SMILES [H+]
- 12-Oxo-20-carboxy-leukotriene B4 (MNXM33276; chebi:172594), C20H28O6, charge 0, SMILES O=C(O)CCCC/C=C\CC(=O)/C=C/C=C/C=C\[C@H](O)CCCC(=O)O
- NADPH (MNXM738702; chebi:57783), C21H26N7O17P3, charge -4, SMILES NC(=O)C1=CN([C@@H]2O[C@H](COP(=O)([O-])OP(=O)([O-])OC[C@H]3O[C@@H](N4C=NC5=C4N=CN=C5N)[C@H](OP(=O)([O-])[O-])[C@@H]3O)[C@@H](O)[C@H]2O)C=CC1
- 12-oxo-10,11-dihydro-20-COOH-LTB4 (MNXM33275; chebi:175705), C20H30O6, charge 0, SMILES O=C(O)CCCC/C=C\CC(=O)CC/C=C/C=C\[C@H](O)CCCC(=O)O
- NADP(+) (MNXM5; chebi:58349), C21H25N7O17P3, charge -3, SMILES NC(=O)C1=CC=C[N+]([C@@H]2O[C@H](COP(=O)([O-])OP(=O)([O-])OC[C@H]3O[C@@H](N4C=NC5=C4N=CN=C5N)[C@H](OP(=O)([O-])[O-])[C@@H]3O)[C@@H](O)[C@H]2O)=C1

The same reaction in each source database:
- BiGG: Nicotinamide adenine dinucleotide phosphate + 12-oxo-10,11-dihydro-20-COOH-LTB4 = H+ + Nicotinamide adenine dinucleotide phosphate - reduced + 12-oxo-20-carboxy-leukotriene B4
- VMH: Nicotinamide adenine dinucleotide phosphate + 12-oxo-10,11-dihydro-20-COOH-LTB4 => h + Nicotinamide adenine dinucleotide phosphate - reduced + 12-oxo-20-carboxy-leukotriene B4
- VMH: h + Nicotinamide adenine dinucleotide phosphate - reduced + 12-oxo-20-carboxy-leukotriene B4 => Nicotinamide adenine dinucleotide phosphate + 12-oxo-10,11-dihydro-20-COOH-LTB4

Names: RE3596

Source identifiers: BiGG RE3596C, BiGG RE3596M, BiGG RE3596X, VMH HMR_1117, VMH RE3596C, VMH RE3596M, VMH RE3596X
MetaNetX MNXR103986
